7 reactions in ModelSEED biochemistry, ordered through shared intermediates.

1. 4-oxalocrotonate carboxy-lyase (rxn18926): H+ + (2Z)-5-oxohex-2-enedioate => CO2 + 2-keto-4-pentenoate. EC 4.1.1.77
2. RXN-10419.c (rxn20893): O2 + 3-Chlorocatechol => H+ + 5-chlorocarbonyl-2-hydroxy-penta-2,4-dienate
3. RXN-10420.c (rxn20894): H2O + 5-chlorocarbonyl-2-hydroxy-penta-2,4-dienate => 2 H+ + Cl- + 2-Hydroxymuconate
4. 4-oxalocrotonate tautomerase (rxn24985): (2Z)-5-oxohex-2-enedioate <=> 2-Hydroxymuconate. EC 5.3.2.-; dG'0 3.9 +/- 0.2 kcal/mol (eQuilibrator)
5. RXN-13120.c (rxn23401): (2Z,4E)-2-hydroxyhexa-2,4-dienedioate <=> (3E)-2-oxohex-3-enedioate. dG'0 -3.9 +/- 0.2 kcal/mol (eQuilibrator)
6. unnamed reaction (rxn48231): H+ + (3E)-2-oxohex-3-enedioate => CO2 + (2Z)-2-hydroxypenta-2,4-dienoate
7. unnamed reaction (rxn46751): H2O + 5-chlorocarbonyl-2-hydroxy-penta-2,4-dienate => 2 H+ + Cl- + (2Z,4E)-2-hydroxyhexa-2,4-dienedioate

These steps belong to the MetaCyc pathway 3-chlorocatechol degradation III (meta pathway).
Classes: 3-Chlorocatechol Degradation; Chlorocatechol Degradation; Chloroaromatic Compound Degradation; Chlorinated Compound Degradation; Aromatic Compound Degradation; Degradation/Utilization/Assimilation